Caption: Sequential oxidative addition pathway for reductive Ni-catalyzed biaryl coupling
Paper: Reductively Induced Aryl Transmetalation: An Alternative Catalytically Relevant Ni-Catalyzed Biaryl Coupling Mechanism. Antonio Romero-Arenas, et al. J Am Chem Soc. 2025 Jun 25;147(25). PMC13214163, F2
Pathway figure: Reductively Induced Aryl Transmetalation: An Alternative Catalytically Relevant Ni-Catalyzed Biaryl Coupling Mechanism
